Fluconazole
Rattus norvegicus, Comparative Toxicogenomics Database, MeSH D015725

Fluconazole results in decreased expression of mRNA:
- Abcb9, Adh1c, Apoa4, Cyp2c11, Cyp2g1, Hsd3b5, Jund, Por, Slc6a13, Srd5a1 (PMID 16643972)

Fluconazole results in increased expression of mRNA:
- Akr7a3, Ces2, Cyp3a9, Cyp3a23-3a1, Ugt2b1 (PMID 16643972)
- Lcn2, Mpo, Pparg (PMID 20623750)

Fluconazole affects the expression of mRNA:
- Cyp3a23-3a1, Ugt1a9 (PMID 20623750)
